Candidate Homo sapiens genes, from OCR of the figure and alias matching: HIF3A, HIF1A, EPAS1, ARNT2, ARNT

Caption: Under normoxic conditions, hydroxylation at 2 proline residues by prolyl hydroxylases (PHDs) promotes HIF-α association with VHL and leads to HIF-α destruction via the ubiquitin/proteasome pathway. In hypoxia, these processes are suppressed, allowing HIF-α subunits (both HIF-1α and HIF-2α) to escape proteolysis, dimerize with HIF-1β, translocate to the nucleus, and activate transcription via hypoxia-response element (HREs). HIF activation by PHD inhibitors, conservative oxygenation, ischemic preconditioning (IPC), and remote ischemic preconditioning (RIPC) can be potential therapeutic approaches for perioperative organ injury.
Paper: Targeting Hypoxia Signaling for Perioperative Organ Injury. Xiaoyi Yuan, et al. Anesth Analg. ;126(1):308-321. PMC5735013, F2
Pathway figure: Targeting Hypoxia Signaling for Perioperative Organ Injury
